Trichlorfon
Oreochromis niloticus, Comparative Toxicogenomics Database, MeSH D014236

Trichlorfon results in decreased activity of protein:
- ACHE (PMID 17055053)
